Reaction: xanthine (MNXM174) + H2O2 (MNXM732620) = hypoxanthine (MNXM732487) + O2 (MNXM735438) + H2O (WATER)
Mass and charge balanced.
Compounds:
- xanthine (MNXM174; chebi:17712), C5H4N4O2, charge 0, SMILES O=C1NC(=O)C2=C(NC=N2)N1
- H2O2 (MNXM732620; chebi:16240), H2O2, charge 0, SMILES [H]OO[H]
- hypoxanthine (MNXM732487; chebi:17368), C5H4N4O, charge 0, SMILES O=C1NC=NC2=C1NC=N2
- O2 (MNXM735438; chebi:15379), O2, charge 0, SMILES O=O
- H2O (WATER; mnx:WATER), H2O, charge 0, SMILES [H]O[H]

The same reaction in each source database:
- BiGG: Hydrogen peroxide + Xanthine = H2O H2O + Hypoxanthine + O2 O2
- BiGG: Hydrogen peroxide + Xanthine = H2O H2O + O2 O2 + Hypoxanthine
- KEGG: Hypoxanthine + Oxygen + H2O <=> Xanthine + Hydrogen peroxide
- Rhea: hypoxanthine + O2 + H2O = xanthine + H2O2
- ModelSEED: H2O + O2 + HYXN = H2O2 + XAN
- VMH: O2 + Water + Hypoxanthine => Hydrogen peroxide + Xanthine
- VMH: Water + O2 + Hypoxanthine => Hydrogen peroxide + Xanthine

Names: Xanthine oxidase (hypoxanthine); Xanthine oxidase; hypoxanthine:oxygen oxidoreductase; Hypoxanthine:oxygen oxidoreductase; R01769; rxn668_r; xanthine oxidase
EC numbers: 1.17.3.2 (xanthine oxidase)
Source identifiers: BiGG XAO2, BiGG XAO2x, KEGG R01769, Rhea 68012, ModelSEED rxn01298, ModelSEED rxn31882, VMH XAO2x, VMH r0395
MetaNetX MNXR146743
